A biochemical reaction

Equation:
D-Glucose 1-phosphate + H2O <=> D-Glucose + Orthophosphate

Compounds:
H2O (C00001, H2O)
Orthophosphate (C00009, H3PO4)
D-Glucose (C00031, C6H12O6)
D-Glucose 1-phosphate (C00103, C6H13O9P)

Substrate-product pairs:
D-Glucose / D-Glucose 1-phosphate (RC00078)

Name of this reaction: D-Glucose-1-phosphate phosphohydrolase
KEGG reaction R00304

Enzymes:
glucose-1-phosphatase (EC 3.1.3.10)

Cross-references:
RHEA: 19936
